EC 1.1.3.8, L-gulonolactone oxidase (SABIO-RK enzyme)
Other names: L-gulono-1,4-lactone:oxygen 3-oxidoreductase; L-gulono-gamma-lactone: O2 oxidoreductase; L-gulono-gamma-lactone oxidase; L-gulono-gamma-lactone:oxidoreductase; GLO
Class: Oxidoreductases > Acting on the CH-OH group of donors > With oxygen as acceptor

Reactions measured:
- O2 + L-Gulono-1,4-lactone <-> H2O2 + L-xylo-Hexulonolactone